Enzyme: all-trans-octaprenyl-diphosphate synthase
EC 2.5.1.90
Class: Transferases > Transferring alkyl or aryl groups, other than methyl groups > Transferring alkyl or aryl groups, other than methyl groups (only sub-subclass identified to date)
Systematic name: (2E,6E)-farnesyl-diphosphate:isopentenyl-diphosphate farnesyltranstransferase (adding 5 isopentenyl units)
Also called: octaprenyl-diphosphate synthase; octaprenyl pyrophosphate synthetase; polyprenylpyrophosphate synthetase; terpenoidallyltransferase; terpenyl pyrophosphate synthetase; trans-heptaprenyltranstransferase; trans-prenyltransferase

[Reaction]
- (2E,6E)-farnesyl diphosphate + 5 isopentenyl diphosphate = 5 diphosphate + all-trans-octaprenyl diphosphate

[Reactions in KEGG]
- trans,trans-Farnesyl diphosphate + 5 Isopentenyl diphosphate <=> all-trans-Octaprenyl diphosphate + 5 Diphosphate (R09248)

[Substrates]
- (2E,6E)-farnesyl diphosphate; isopentenyl diphosphate

[Products]
- diphosphate; all-trans-octaprenyl diphosphate

[Pathways]
- Terpenoid backbone biosynthesis (map00900)
- Biosynthesis of secondary metabolites (map01110)

[Comment]
- This enzyme catalyses the condensation reactions resulting in the formation of all-trans-octaprenyl diphosphate, the isoprenoid side chain of ubiquinone-8 and menaquinone-8. The enzyme adds five isopentenyl diphosphate molecules sequentially to farnesyl diphosphate with trans stereochemistry

[Orthologs]
- octaprenyl-diphosphate synthase (ispB, K02523): E. coli ispB

[History]
- EC 2.5.1.90 created 2010

[References]
- Fujisaki S et al. Isoprenoid synthesis in Escherichia coli. Separation and partial purification of  four enzymes involved in the synthesis. J Biochem 99:1327-37 (1986) PMID:3519603
- Asai K et al. The identification of Escherichia coli ispB (cel) gene encoding the octaprenyl diphosphate synthase. Biochem Biophys Res Commun 202:340-5 (1994) PMID:8037730
